A drug

Properties:
* Formula: C7H14NO5P
* Exact mass: 223.061
* Mol weight: 223.1635

Efficacy:
* NMDA receptor antagonist

Pathways of the targets:
* Neuroactive ligand-receptor interaction (hsa04080)
* Glutamatergic synapse (hsa04724)

Interactions:
* Drug interaction

Class:
* Neuropsychiatric agent
* DG01498  NMDA receptor antagonist

This drug is Selfotel (USAN/INN).
KEGG drug D02410

Classification:
* Drug groups > Neuropsychiatric agent > DG01498  NMDA receptor antagonist
* Target-based classification of drugs > Ion channels > Ligand-gated ion channels > Glutamate (ionotropic), NMDA > GRIN (NMDAR)

Comment:
* Same as: C13735

Cross-references:
* CAS: 110347-85-8
* PubChem: 7849468
* ChEBI: 34973
* LigandBox: D02410
* NIKKAJI: J263.315I
